Reaction: PMF [side 1] + Threonyl-Histidinyl-Histidine [side 1] = PMF [side 2] + Threonyl-Histidinyl-Histidine [side 2]
Mass and charge balanced. Transport between compartments.
Compounds:
- PMF (MNXM01; mnx:PMF), H, charge 1, SMILES [H+]
- Threonyl-Histidinyl-Histidine (MNXM744911; biggM:thrhishis), C16H23N7O5, charge 0, SMILES C[C@@H](O)[C@@H](N)C(=O)N[C@@H](CC1=CNC=N1)C(=O)N[C@H](CC1=CNC=N1)C(=O)O

The same reaction in each source database:
- BiGG: H+ [cytosol] + Threonyl-Histidinyl-Histidine [cytosol] = H+ [extracellular] + Threonyl-Histidinyl-Histidine [extracellular]
- VMH: h [extracellular] + Threonyl-Histidinyl-Histidine [extracellular] => h [cytosol] + Threonyl-Histidinyl-Histidine [cytosol]

Names: Transport of ThrHisHis, Extracellular

Source identifiers: BiGG THRHISHISt, VMH THRHISHISt
MetaNetX MNXR162977
